A biochemical reaction

## Equation
3-Methoxy-4-hydroxyphenylglycolaldehyde + NAD+ + H2O <=> 3-Methoxy-4-hydroxymandelate + NADH + H+

## Compounds
  H2O (C00001, H2O)
  NAD+ (C00003, C21H28N7O14P2)
  NADH (C00004, C21H29N7O14P2)
  H+ (C00080, H)
  3-Methoxy-4-hydroxyphenylglycolaldehyde (C05583, C9H10O4)
  3-Methoxy-4-hydroxymandelate (C05584, C9H10O5)

## Substrate-product pairs
  NAD+ / NADH (RC00001)
  3-Methoxy-4-hydroxyphenylglycolaldehyde / 3-Methoxy-4-hydroxymandelate (RC00242)

## Pathways
  Tyrosine metabolism (map00350)
  Metabolic pathways (map01100)

The reaction described above: 3-methoxy-4-hydroxyphenylglycolaldehyde:NAD+ oxidoreductase
KEGG reaction R04891

## Enzymes
  aldehyde dehydrogenase [NAD(P)+] (EC 1.2.1.5)

## Orthologs
  aldehyde dehydrogenase (NAD(P)+) (ALDH3, K00129): human ALDH3A1, ALDH1A3, ALDH3B1, ALDH3B2

## Comment
  see R04892 (NADPH)
